# SLC5A5 mutation
KEGG variant 6528v1, Homo sapiens
Type: Loss of function
Gene: SLC5A5  sodium/iodide cotransporter isoform 1

## Variations
  mutations; OmimVar: 601843

## Networks
  TRH-TSH-TH signaling (nt06322)

## Diseases
  Thyroid dyshormonogenesis (H00251)

## References
  Matsuda A and Kosugi S. A homozygous missense mutation of the sodium/iodide symporter gene causing iodide transport defect. J Clin Endocrinol Metab 82:3966-71 (1997) PMID:9398697
  Pohlenz J et al. Hypothyroidism in a Brazilian kindred due to iodide trapping defect caused by a homozygous mutation in the sodium/iodide symporter gene. Biochem Biophys Res Commun 240:488-91 (1997) PMID:9388506
  Pohlenz J et al. Congenital hypothyroidism due to mutations in the sodium/iodide symporter. Identification of a nonsense mutation producing a downstream cryptic 3' splice site. J Clin Invest 101:1028-35 (1998) PMID:9486973
  Peters C et al. DIAGNOSIS OF ENDOCRINE DISEASE: Congenital hypothyroidism: update and perspectives Eur J Endocrinol 179:R297-R317 (2018) doi:10.1530/EJE-18-0383
  Vono-Toniolo J and Kopp P. Thyroglobulin gene mutations and other genetic defects associated with congenital hypothyroidism. Arq Bras Endocrinol Metabol 48:70-82 (2004) doi:10.1590/S0004-27302004000100009
  Dohan O et al. The sodium/iodide Symporter (NIS): characterization, regulation, and medical significance. Endocr Rev 24:48-77 (2003) doi:10.1210/er.2001-0029
